Nitrogen Metabolism in Escherichia coli KO11FL
Subsystem of iEKO11_1354, a genome-scale metabolic model of Escherichia coli KO11FL. It holds 13 reactions and 16 genes.

reaction | equation | compartment | EC | gene rule | PMID
4-(2-Aminoethyl)-1,2-benzenediol:oxygen oxidoreductase(deaminating)(flavin-containing) | Dopamine + H2O + O2 => 3,4-Dihydroxyphenylacetaldehyde + Hydrogen peroxide + Ammonium | periplasm | 1.4.3.4, 1.4.9.2, 1.4.3.21, 1.4.99.4 | EKO11_2427 | -
Allantoinase | Allantoin + H2O => Allantoate + H+ | cytosol | 3.5.2.5 | EKO11_3335 | -
Cyanate aminohydrolase | Cyanate + 3 H+ + Bicarbonate => 2 CO2 + Ammonium | cytosol | 4.2.1.104 | EKO11_3502 | -
NADH:flavorubredoxin oxidoreductase | H+ + NADH + 2 Nitric oxide => H2O + Nitrous oxide + NAD+ | cytosol | 1.7.1.14 | EKO11_1065 and EKO11_1064 | -
Nitrate reductase (Ubiquinol-8) | Nitrate [periplasm] + Ubiquinol-8 [cytosol] => H2O [periplasm] + Nitrite [periplasm] + Ubiquinone-8 [cytosol] | several | - | (EKO11_1553 and EKO11_1550) and EKO11_1554 and EKO11_1551 and EKO11_1552 | -
Nitrite Reductase (Ubiquinole-8, periplasm) | 2 H+ [periplasm] + Nitrite [periplasm] + 3 Ubiquinol-8 [cytosol] => 2 H2O [periplasm] + Ammonium [periplasm] + 3 Ubiquinone-8 [cytosol] | several | - | EKO11_4250 and EKO11_4249 and EKO11_4248 and EKO11_4247 | -
Nitrite Reductase (Menaquinole-8, periplasm) | 2 H+ [periplasm] + 3 Menaquinol 8 [cytosol] + Nitrite [periplasm] => 2 H2O [periplasm] + 3 Menaquinone 8 [cytosol] + Ammonium [periplasm] | several | - | EKO11_4250 and EKO11_4249 and EKO11_4248 and EKO11_4247 | -
Nitrate reductase (Menaquinol-8) (periplasm) | Menaquinol 8 [cytosol] + Nitrate [periplasm] => H2O [periplasm] + Menaquinone 8 [cytosol] + Nitrite [periplasm] | several | 1.7.99.4 | (EKO11_1553 and EKO11_1550) and EKO11_1554 | -
Nitric oxide dioxygenase | NADH + 2 Nitric oxide + 2 O2 => H+ + NAD+ + 2 Nitrate | cytosol | 1.14.12.17 | EKO11_1181 | -
Nitric oxide dioxygenase | NADPH + 2 Nitric oxide + 2 O2 => H+ + NADP+ + 2 Nitrate | cytosol | 1.14.12.17 | EKO11_1181 | -
Phenethylamine oxidase | H2O + O2 + Phenethylamine => Hydrogen peroxide + Ammonium + Phenylacetaldehyde | periplasm | 1.4.3.4, 1.4.3.22, 1.4.3.21, 1.4.3.6 | EKO11_2427 | -
Tyramine:oxygen oxidoreductase(deaminating)(flavin-containing) (periplasm) | H2O + O2 + Tyramine => 4-Hydroxyphenylacetaldehyde + Hydrogen peroxide + Ammonium | periplasm | 1.4.3.4, 1.4.3.22, 1.4.9.2, 1.4.3.21, 1.4.99.4 | EKO11_2427 | -
Ureidoglycolate hydrolase | H2O + 2 H+ + (-)-Ureidoglycolate => CO2 + Glyoxylate + 2 Ammonium | cytosol | 3.5.3.19, 3.5.1.116 | EKO11_3341 | -